# Glyceraldehyde-3-phosphate dehydrogenase (gene GPD, UniProt Q9HFX1, HMDBP13139); also called GAPDH

Organism: Histoplasma capsulatum
EC: 1.2.1.12
Domains: Gp_dh_C (PF02800), Gp_dh_N (PF00044)

## Reactions
reaction R01061 (experimental data)

## Pathways
glycolysis

## Gene Ontology
Biological process: glycolysis; glucose metabolic process
Cellular component: cytoplasm
Molecular function: NAD binding; glyceraldehyde-3-phosphate dehydrogenase (NAD+) (phosphorylating) activity; NADP binding